# AP-4 Adaptor complex
Organism: Mus musculus
Complex Portal accession: CPX-5154
Also called: AP-4 complex; Adaptor protein complex 4
Assembly: Heterotetramer

Adaptor complex that forms a non clathrin-associated coat on vesicles departing the trans-Golgi network (TGN) and may be involved in the targeting of proteins from the trans-Golgi network to the endosomal-lysosomal system. AP-4 is involved in the recognition and binding of tyrosine-based sorting signals found in the cytoplasmic part of cargos, but may also recognize other types of sorting signal. AP-4 is expressed at lower levels compared to AP-1, -2 and -3 complexes, however its expression is acutely sensitive to disturbances in clathrin-mediated trafficking, and seems to be upregulated as a compensatory mechanism.

Properties: Member of the adaptor protein (AP) complex family, which includes AP-1, AP-2, AP-3, AP-4 and AP-5 complex. All AP complexes are made of four different types of adaptin chains: one small sigma chain; one medium mu chain; and two large chains, a beta and gamma in AP-1, alpha in AP-2, delta in AP-3, epsilon in AP-4 and zeta in AP-5. AP complexes also share similar structure, constituted of an 90 x 70 x 70 A globular core or head flanked by two approximately 30 A globular appendages or ears. The stalk or hinge that joins the head to the ears is thought to be flexible because the disposition of the ears with respect to the head can vary.

Gene Ontology: trans-Golgi network (GO:0005802); AP-4 adaptor complex (GO:0030124); vesicle-mediated transport (GO:0016192); cargo adaptor activity (GO:0140312)

Components:
- Ap4e1 (AP-4 complex subunit epsilon-1, UniProt Q80V94), 1 copy
- Ap4m1 (AP-4 complex subunit mu-1, UniProt Q9JKC7), 1 copy
- Ap4b1 (AP-4 complex subunit beta-1, UniProt Q9WV76), 1 copy
- Ap4s1 (AP-4 complex subunit sigma-1, UniProt Q9WVL1), 1 copy

Evidence: biological system reconstruction evidence based on inference from background scientific knowledge used in manual assertion (ECO:0005547)
References: PMID 23167973, PMID 10436028, PMID 10611976